Pathway figure: Signalling pathway of type III interferons (IFNs) compared with type II and type I IFNs
Paper: Interferon lambdas: the next cytokine storm. Christabel Kelly, et al. Gut. 2011 Sep;60(9):1284-1293. PMC3152870, Figure 4
Candidate Homo sapiens genes, from OCR of the figure and alias matching: IFNG, IFNGR1, IFNGR2, STAT1, IRF9

Caption: The signalling pathway of type III interferons (IFNs) compared with type II and type I IFNs. IFNλ binds the IFNλR1 chain leading to a conformational change in the receptor. It recruits a second short receptor chain (IL10R2). JAK 1 and Tyk 2 transphosphorylate the receptor chains and form phosphorylated tyrosine peptides on the IFNλR1 receptor chain. STAT proteins bind and are phosphorylated. They can then form homo- or heterodimers and migrate to the nucleus to bind gene regulatory elements (gamma-activated sequences, GAS). In the case of type I and type III IFNs, they can also bind interferon regulatory factor 9 (IRF9) in the cytoplasm and then migrate to the nucleus to bind interferon stimulated regulatory elements (ISREs) to regulate gene transcription.
